Text mining of the figure suggests these Homo sapiens genes: PARP4, PTEN, HSPG2, PLCE1, PLCZ1, PLCB1, PLCB2, PLCB3, PLCB4, PLCD1, PLCD3, PLCD4, PLCG1, PLCG2, INPP4A, INPP5D, LAP, ACP2, TGFB1, PICALM, LAP3, PDON2, FARP2, PUF60, CALM2, CALM3, SNAP91, CALM1, PRRT2, PRKCA, PRKCB, PRKCD, PRKCE, PRKCG, PRKCH, PRKCI, PRKCQ, PRKCZ, PRKD3

Caption: KEGG pathway of the phosphatidylinositol signaling system with target genes of our known miRNAs shown in red stars and targets of novel miRNA NC_060929.1:151642371.151642392 shown in blue stars
Paper: Identification and Potential Roles of Human MicroRNAs in Ebola Virus Infection and Disease Pathogenesis. Melvin Mensah-Bonsu, et al. Genes (Basel). 2024 Apr;15(4). PMC11049046, F4
Pathway figure: KEGG pathway of the phosphatidylinositol signaling system with target genes of our known miRNAs shown in red stars and targets of novel miRNA NC_060929
